Organism: Homo sapiens

Regulation collected from pathway and interaction resources:
FOXP3 (Forkhead box protein P3) regulates transcription of [this gene product] [HTRIdb; PMID 20554955]

Intercellular roles and location: intracellular, intracellular intercellular related

Target: SRGAP2C
Identifier: P0DJJ0
Protein name: SLIT-ROBO Rho GTPase-activating protein 2C